A biosynthetic gene cluster
Organism: Streptomyces avermitilis MA-4680 = NBRC 14893 (NCBI taxon 227882)
Biosynthetic class: terpene
Locus: BA000030.3, positions 3745497-3758933
Annotation: completeness unknown, quality questionable.

Genes, in cluster order
gap1 (SAV_2990, BAC70701.1; 334 aa, + strand): glyceraldehyde-3-phosphate dehydrogenase
ptlH (SAV_2991, BAC70702.2; 285 aa, + strand): 1-deoxypentalenic acid 11-beta hydroxylase; Fe(II)/alpha-ketoglutarate dependent hydroxylase. predicted role: biosynthetic, additional; domains PhyH
ptlG (SAV_2992, BAC70703.1; 484 aa, + strand): putative transmembrane efflux protein. predicted role: transport
ptlF (SAV_2993, BAC70704.1; 270 aa, + strand): 1-deoxy-11beta-hydroxypentalenic acid dehydrogenase. predicted role: biosynthetic, additional; domain order PKS_KR
ptlE (SAV_2994, BAC70705.1; 594 aa, + strand): putative monooxygenase. predicted role: biosynthetic, additional; domains Pyr_redox_2
ptlD (SAV_2995, BAC70706.1; 306 aa, + strand): putative dioxygenase. predicted role: biosynthetic, additional; domain order TauD
ptlC (SAV_2996, BAC70707.1; 58 aa, + strand): hypothetical protein
ptlB (SAV_2997, BAC70708.1; 337 aa, + strand): polyprenyl diphosphate synthase. predicted role: biosynthetic, additional
ptlA (SAV_2998, BAC70709.1; 336 aa, + strand): pentalenene synthase. predicted role: biosynthetic; domains Terpene_synth_C
ptlI (SAV_2999, BAC70710.1; 449 aa, + strand): pentalenene C13 hydroxylase; cytochrome P450. predicted role: biosynthetic, additional; domains p450
ptlR (SAV_3000, BAC70711.1; 153 aa, + strand): putative AraC-family transcriptional regulator. predicted role: regulatory
ptlJ (SAV_3001, BAC70712.1; 144 aa, + strand): putative lyase
ptlL (SAV_3002, BAC70713.1; 256 aa, + strand): hypothetical protein

References: PMID 16681390, doi:10.1016/s0040-4039(01)88256-3, doi:10.1107/s0567740872002031, doi:10.7164/antibiotics.38.1114, doi:10.1016/s0014-2999(00)00894-3, doi:10.1016/0014-5793(78)81135-1

This cluster makes pentalenolactone (MIBiG BGC0000678).

Compounds
pentalenolactone: C15H16O5, 276.0998 Da; class Lactone; SMILES C[C@H]1[C@H]2C=C([C@H]3[C@]2(C=C1C)[C@@]4(CO4)C(=O)OC3)C(=O)O; bioactivity: antiviral at 0.4 µg/mL, antiproliferative, inhibitor; structure evidence: NMR [doi:10.1016/s0040-4039(01)88256-3]; X-ray crystallography [doi:10.1107/s0567740872002031]; database ids pubchem:24199350, npatlas:NPA014531